A biochemical reaction

Equation
Malonyl-CoA + NADPH + H+ <=> 3-Oxopropionyl-CoA + NADP+ + H2O

Compounds
- H2O (C00001, H2O)
- NADPH (C00005, C21H30N7O17P3)
- NADP+ (C00006, C21H29N7O17P3)
- H+ (C00080, H)
- Malonyl-CoA (C00083, C24H38N7O19P3S)
- 3-Oxopropionyl-CoA (C05989, C24H38N7O18P3S)

Substrate-product pairs
- NADPH / NADP+ (RC00001)
- Malonyl-CoA / 3-Oxopropionyl-CoA (RC00080)

Pathways
- Propanoate metabolism (map00640)
- Metabolic pathways (map01100)

Name of this reaction: 3-oxopropionyl-CoA:NAD+ oxidoreductase
KEGG reaction R00744

Comment
- unclear reaction, oxidoreduction
